MNXR148747: acetyl-CoA:heparan-alpha-D-glucosaminide N-acetyltransferase

Reaction: acetyl-CoA + Heparan sulfate alpha-D-glucosaminide = Heparan sulfate N-acetyl-alpha-D-glucosaminide + CoA
Not balanced or not checked.
Compounds:
- acetyl-CoA (MNXM1104266; chebi:57288), C23H34N7O17P3S, charge -4, SMILES CC(=O)SCCNC(=O)CCNC(=O)[C@H](O)C(C)(C)COP(=O)([O-])OP(=O)([O-])OC[C@H]1O[C@@H](N2C=NC3=C2N=CN=C3N)[C@H](O)[C@@H]1OP(=O)([O-])[O-]
- Heparan sulfate alpha-D-glucosaminide (MNXM738221; keggC:C04384), C18H31N2O24S3*, charge 0, SMILES [*]O[C@H]1O[C@H](COS(=O)(=O)O)[C@@H](O[C@@H]2O[C@@H](C(=O)O)[C@@H](O[C@H]3O[C@H](CO)[C@@H](O)[C@H](O)[C@H]3N)[C@H](O)[C@H]2OS(=O)(=O)O)[C@H](O)[C@H]1NS(=O)(=O)O
- Heparan sulfate N-acetyl-alpha-D-glucosaminide (MNXM1370938; keggC:C04649), C20H33N2O25S3*, charge 0, SMILES [*]O[C@H]1O[C@H](COS(=O)(=O)O)[C@@H](O[C@@H]2O[C@@H](C(=O)O)[C@@H](O[C@H]3O[C@H](CO)[C@@H](O)[C@H](O)[C@H]3NC(C)=O)[C@H](O)[C@H]2OS(=O)(=O)O)[C@H](O)[C@H]1NS(=O)(=O)O
- CoA (MNXM727276; chebi:57287), C21H32N7O16P3S, charge -4, SMILES CC(C)(COP(=O)([O-])OP(=O)([O-])OC[C@H]1O[C@@H](N2C=NC3=C2N=CN=C3N)[C@H](O)[C@@H]1OP(=O)([O-])[O-])[C@@H](O)C(=O)NCCC(=O)NCCS
EC numbers: 2.3.1.78 (heparan-alpha-glucosaminide N-acetyltransferase)

The same reaction in each source database:
- KEGG R04466 (acetyl-CoA:heparan-alpha-D-glucosaminide N-acetyltransferase): Acetyl-CoA + Heparan sulfate alpha-D-glucosaminide <=> CoA + Heparan sulfate N-acetyl-alpha-D-glucosaminide
